RHO GTPases activate PAKs

Organism: Homo sapiens
Source: Reactome R-HSA-5627123

The PAKs (p21-activated kinases) are a family of serine/threonine kinases mainly implicated in cytoskeletal rearrangements. All PAKs share a conserved catalytic domain located at the carboxyl terminus and a highly conserved motif in the amino terminus known as p21-binding domain (PBD) or Cdc42/Rac interactive binding (CRIB) domain. There are six mammalian PAKs that can be divided into two classes: class I (or conventional) PAKs (PAK1-3) and class II PAKs (PAK4-6). Conventional PAKs are important regulators of cytoskeletal dynamics and cell motility and are additionally implicated in transcription through MAPK (mitogen-activated protein kinase) cascades, death and survival signaling and cell cycle progression (Chan and Manser 2012).
PAK1, PAK2 and PAK3 are direct effectors of RAC1 and CDC42 GTPases. RAC1 and CDC42 bind to the CRIB domain. This binding induces a conformational change that disrupts inactive PAK homodimers and relieves autoinhibition of the catalytic carboxyl terminal domain (Manser et al. 1994, Manser et al. 1995, Zhang et al. 1998, Lei et al. 2000, Parrini et al. 2002; reviewed by Daniels and Bokoch 1999, Szczepanowska 2009). Autophosphorylation of a conserved threonine residue in the catalytic domain of PAKs (T423 in PAK1, T402 in PAK2 and T436 in PAK3) is necessary for the kinase activity of PAK1, PAK2 and PAK3. Autophosphorylation of PAK1 serine residue S144, PAK2 serine residue S141, and PAK3 serine residue S154 disrupts association of PAKs with RAC1 or CDC42 and enhances kinase activity (Lei et al. 2000, Chong et al. 2001, Parrini et al. 2002, Jung and Traugh 2005, Wang et al. 2011). LIMK1 is one of the downstream targets of PAK1 and is activated through PAK1-mediated phosphorylation of the threonine residue T508 within its activation loop (Edwards et al. 1999). Further targets are the myosin regulatory light chain (MRLC), myosin light chain kinase (MLCK), filamin, cortactin, p41Arc (a subunit of the Arp2/3 complex), caldesmon, paxillin and RhoGDI, to mention a few (Szczepanowska 2009).
Class II PAKs also have a CRIB domain, but lack a defined autoinhibitory domain and proline-rich regions. They do not require GTPases for their kinase activity, but their interaction with RAC or CDC42 affects their subcellular localization. Only conventional PAKs will be annotated here.
References, PMID: 19513348, 8107774, 21098037, 11278486, 22340718, 11804587, 16204230, 7559638, 10470034, 10975528, 9535855

Parent pathway: RHO GTPase Effectors

Steps, following the curated links (steps without a link are placed after those that make their inputs):

Reaction 1: RAC1 and CDC42 activate PAK1
Inputs: Active RAC1/CDC42 [plasma membrane] + PAK1 dimer [cytosol]
Outputs: PAK1 [cytosol] + RAC1:GTP,CDC42:GTP:PAK1 [plasma membrane]
Inhibitors (-): NF2 [plasma membrane]
PAK1, a downstream effector of CDC42 and RAC1, is found localized in phagosomes. Upon activation, PAK1 phosphorylates LIMK, which directly phosphorylates and inactivates cofilin, a protein that mediates depolymerization of actin filaments. Thus, RAC and CDC42 coordinate actin dynamics by inducing actin polymerization via ARP2/3 on one hand, and inhibiting actin depolyerization via LIMK and cofilin on the other (Garcia-Garcia & Rosales 2002).
PAK1 exists as homodimer in a trans-inhibited conformation. The kinase inhibitory (KI) domain of one PAK1 molecule binds to the C-terminal catalytic domain of the other and inhibits catalytic activity. GTPases RAC1/CDC42 bind the GBD domain of PAK1 thereby altering the conformation of the KI domain, relieving inhibition of its catalytic domain, and allowing PAK1 autophosphorylation that is required for full kinase activity (Parrini et al. 2002, Zhao & Manser 2005).
Where:
  Active RAC1/CDC42 = any of CDC42-GTP, RAC1:GTP
  CDC42-GTP = complex of GTP, CDC42
  RAC1:GTP = complex of GTP, RAC1
  PAK1 dimer = complex of 2 PAK1
  RAC1:GTP,CDC42:GTP:PAK1 = complex of Active RAC1/CDC42, PAK1
References, PMID: 10496324, 12488490, 12189515, 15548136, 11804587, 9705280
Follows, from another pathway: An unknown GEF exchanges GTP for GDP on CDC42:GDP (in FCGR3A-mediated phagocytosis)
Leads to: step 4

Reaction 2: RAC1 and CDC42 activate PAK2
Inputs: Active RAC1/CDC42 [plasma membrane] + PAK2 dimer [cytosol]
Outputs: CDC42:GTP,RAC1:GTP:PAK2 [plasma membrane] + PAK2 [cytosol]
Inactive p21-associated kinases (PAKs), PAK1, PAK2 and PAK3, form homodimers that are autoinhibited through in trans interaction between the inhibitory N-terminus of one PAK molecule and the catalytic domain of the other PAK molecule. PAK2, like other PAK isoforms, is a direct effector of RAC1 and CDC42 GTPases. RAC1 and CDC42 bind to a highly conserved motif in the amino terminus of PAK2 known as p21-binding domain (PBD) or Cdc42/Rac interactive binding (CRIB) domain. This binding induces a conformational change that disrupts PAK2 homodimers and relieves autoinhibition of the catalytic carboxyl terminal domain, thereby inducing autophosphorylation at several sites and enabling the phosphorylation of exogenous substrates (Manser et al. 1994, Manser et al. 1995, Zhang et al. 1998, Lei et al. 2000, Parrini et al. 2002; reviewed by Daniels and Bokoch 1999, Szczepanowska 2009).
Where:
  PAK2 dimer = complex of 2 PAK2
  CDC42:GTP,RAC1:GTP:PAK2 = complex of Active RAC1/CDC42, PAK2
References, PMID: 19513348, 8107774, 11804587, 10470034, 7559638, 10975528, 9535855
Follows, from another pathway: Activation of Cdc42 (in DCC mediated attractive signaling); Activation of Rac1 (in DCC mediated attractive signaling); Activation of Rac1 by pVav1 (in CD28 dependent Vav1 pathway); Activation of Cdc42 by pVav1 (in CD28 dependent Vav1 pathway); Activation of RAC1 by the PXN:CRK complex (in PTK6 Regulates RHO GTPases, RAS GTPase and MAP kinases)
Leads to: step 4

Reaction 3: RAC1 and CDC42 activate PAK3
Inputs: Active RAC1/CDC42 [plasma membrane] + PAK3 dimer [cytosol]
Outputs: PAK3 [cytosol] + CDC42:GTP,RAC1:GTP:PAK3 [plasma membrane]
Inactive p21-associated kinases (PAKs), PAK1, PAK2 and PAK3, form homodimers that are autoinhibited through in trans interaction between the inhibitory N-terminus of one PAK molecule and the catalytic domain of the other PAK molecule. PAK3, like other PAK isoforms, is a direct effector of RAC1 and CDC42 GTPases. RAC1 and CDC42 bind to a highly conserved motif in the amino terminus of PAK3 known as p21-binding domain (PBD) or Cdc42/Rac interactive binding (CRIB) domain. This binding induces a conformational change that disrupts PAK3 homodimers and relieves autoinhibition of the catalytic carboxyl terminal domain, thereby inducing autophosphorylation at several sites and enabling the phosphorylation of exogenous substrates (Manser et al. 1994, Manser et al. 1995, Zhang et al. 1998, Lei et al. 2000, Parrini et al. 2002; reviewed by Daniels and Bokoch 1999, Szczepanowska 2009).
Where:
  PAK3 dimer = complex of 2 PAK3
  CDC42:GTP,RAC1:GTP:PAK3 = complex of Active RAC1/CDC42, PAK3
References, PMID: 19513348, 8107774, 11804587, 10470034, 7559638, 10975528, 9535855
Follows, from another pathway: Activation of Cdc42 (in DCC mediated attractive signaling); Activation of Rac1 (in DCC mediated attractive signaling); Activation of Rac1 by pVav1 (in CD28 dependent Vav1 pathway); Activation of Cdc42 by pVav1 (in CD28 dependent Vav1 pathway); Activation of RAC1 by the PXN:CRK complex (in PTK6 Regulates RHO GTPases, RAS GTPase and MAP kinases)
Leads to: step 4

Reaction 4: Autophosphorylation of PAK1,2,3
Inputs: 2 ATP [cytosol] + CDC42:GTP,RAC1:GTP:PAK1,PAK2,PAK3 [plasma membrane]
Outputs: p-S,T-PAK1,2,3 [cytosol] + 3 Active RAC1/CDC42 [plasma membrane] + 2 ADP [cytosol]
Enzyme or catalyst: CDC42:GTP,RAC1:GTP:PAK1,PAK2,PAK3 [plasma membrane], protein serine/threonine kinase activity (EC 2.7.11.-)
Binding of PAK1, PAK2 or PAK3 to GTP-bound RAC1 or CDC42 disrupts PAK homodimers and allows PAK autophosphorylation. Autophosphorylation of a conserved threonine residue in the catalytic domain of PAKs (T423 in PAK1, T402 in PAK2 and T436 in PAK3) is necessary for the kinase activity of PAK1, PAK2 and PAK3. Autophosphorylation of PAK1 serine residue S144, PAK2 serine residue S141, and PAK3 serine residue S154 disrupts association of PAKs with RAC1 or CDC42 GTPases and enhances kinase activity (Lei et al. 2000, Chong et al. 2001, Parrini et al. 2002, Jung and Traugh 2005, Wang et al. 2011).
Where:
  CDC42:GTP,RAC1:GTP:PAK1,PAK2,PAK3 = any of RAC1:GTP,CDC42:GTP:PAK1, CDC42:GTP,RAC1:GTP:PAK2, CDC42:GTP,RAC1:GTP:PAK3
  p-S,T-PAK1,2,3 = any of p-S144,T423-PAK1, p-S141,T402-PAK2, p-PAK3
  p-S144,T423-PAK1: with O-phospho-L-serine at 144, O-phospho-L-threonine at 423
  p-S141,T402-PAK2: with O-phospho-L-serine at 141, O-phospho-L-threonine at 402
  p-PAK3: with O-phospho-L-serine at 154, O-phospho-L-threonine at 436
References, PMID: 21098037, 11278486, 11804587, 16204230, 10975528
Leads to: step 7, step 8, step 5, step 11, step 9, step 10
Leads on, in another pathway, to: PAK1,2,3 phosphorylates MAPK6,4 (in MAPK6/MAPK4 signaling)

Reaction 5: FLNA binds PAK1
Inputs: FLNA dimer + p-S144,T423-PAK1
Outputs: p-S144,T423-PAK1:FLNA
Takes place in: cytosol
The CRIB domain of PAK1 binds to the C-terminal part (repeat 23) of filamin A (FLNA). The interaction is enhanced upon PAK1 activation (Vadlamudi et al. 2002).
Where:
  FLNA dimer = complex of 2 FLNA
  p-S144,T423-PAK1:FLNA = complex of FLNA dimer, p-S144,T423-PAK1
References, PMID: 12198493
Follows, from another pathway: Autophosphorylation of PAK1 (in Regulation of actin dynamics for phagocytic cup formation)
Leads to: step 6

Reaction 6: PAK1 phosphorylates FLNA
Inputs: p-S144,T423-PAK1:FLNA + 2 ATP
Outputs: p-S2152-FLNA dimer + 2 ADP + p-S144,T423-PAK1
Takes place in: cytosol
Enzyme or catalyst: p-S144,T423-PAK1:FLNA, protein serine/threonine kinase activity (active unit: p-S144,T423-PAK1) (EC 2.7.11.-)
Activated PAK1 phosphorylates FLNA (filamin A) on serine residue S2152 in vitro and in vivo. FLNA is involved in PAK1-induced formation of membrane ruffles (Vadlamudi et al. 2002).
Where:
  p-S2152-FLNA dimer = complex of 2 p-S2152-FLNA
  p-S2152-FLNA: with O-phospho-L-serine at 2152
References, PMID: 12198493

Reaction 7: PAK phosphorylates cortactin
Inputs: CTTN + ATP
Outputs: ADP + p-S113-CTTN
Takes place in: cytosol
Enzyme or catalyst: p-S,T-PAK1,2,3, protein serine/threonine kinase activity (EC 2.7.11.-)
PAKs can associate with cortactin (CTTN), a cortical actin binding protein, irrespective of the activation status of PAKs. Once activated, PAKs phosphorylate cortactin, predominantly at Ser113 in the first actin-binding repeat. Cortactin phosphorylation modulates its interaction with actin and actin cytoskeleton regulators and is involved in cell motility (Weed et al. 1998, Vidal et al. 2002, Webb et al. 2006, Grassart et al. 2010, Moshfegh et al. 2014).
Where:
  p-S113-CTTN: with O-phospho-L-serine at 113
References, PMID: 9683637, 20444238, 12453877, 24859002, 16854367

Reaction 8: PAK1 phosphorylates LIMK1
Inputs: LIMK1 + ATP
Outputs: ADP + p-T508-LIMK1
Takes place in: cytosol
Enzyme or catalyst: p-S144,T423-PAK1, protein serine/threonine kinase activity (EC 2.7.11.-)
LIM kinases are serine protein kinases with a unique combination of two N-terminal LIM motifs, a central PDZ domain, and a C-terminal protein kinase domain. LIMK1 is one of the downstream targets of PAK1 and is activated through phosphorylation by PAK1 on T508 within its activation loop (Edwards et al. 1999, Aizawa et al. 2001). LIM-kinase is responsible for the tight regulation of the activity of cofilin (a protein that depolymerizes actin filaments) and thus maintains the balance between actin assembly and disassembly. Phosphorylated cofilin is inactive, resulting in stabilization of the actin cytoskeleton.
Where:
  p-T508-LIMK1: with O-phospho-L-threonine at 508
References, PMID: 10559936, 11276226

Reaction 9: PAK1 or PAK2 phosphorylates MYLK
Inputs: MYLK(1-1914) + 2 ATP
Outputs: p-S1208,S1759-MYLK(1-1914) + 2 ADP
Takes place in: cytosol
Enzyme or catalyst: p-S,T-PAK1,2, protein serine/threonine kinase activity (EC 2.7.11.-)
PAK1 and PAK2 phosphorylate and inactivate MYLK (MLCK), a myosin light chain kinase. It is assumed that PAK1 phosphorylates the same sites as PAK2. MYLK serine residues phosphorylated by PAK2 were determined using rabbit recombinant MYLK and human PAK2. Rabbit MYLK serines S439 and S991 are conserved in human MYLK and match S1208 and S1759 (Sanders et al. 1999, Goeckeler et al. 2000). Please note that the recombinant rabbit MYLK sequence is shorter than the canonical human MYLK sequence and corresponds to human MYLK transcription isoforms that lack the first 922 amino acids present in the canonical MYLK isoform.
Where:
  p-S1208,S1759-MYLK(1-1914): with O-phospho-L-serine at 1208, O-phospho-L-serine at 1759
  p-S,T-PAK1,2 = any of p-S141,T402-PAK2, p-S144,T423-PAK1
References, PMID: 10092231, 10748018
Follows, from another pathway: Autophosphorylation of PAK1 (in Regulation of actin dynamics for phagocytic cup formation)

Reaction 10: PAK1 phosphorylates myosin phosphatase
Inputs: Myosin phosphatase + ATP
Outputs: ADP + p-T696-PPP1R12A-Myosin phosphatase
Takes place in: cytosol
Enzyme or catalyst: p-S144,T423-PAK1, protein serine/threonine kinase activity (EC 2.7.11.-)
PAK1 phosphorylates the regulatory subunit MYPT1 (PPP1R12A) of the myosin phosphatase complex on threonine residue T696, thereby inhibiting the catalytic activity of the myosin phosphatase and indirectly increasing phosphorylation of the myosin regulatory light chain (MRLC) (Chu et al. 2013).
Where:
  Myosin phosphatase = complex of PPP1R12B, PPP1CB, PPP1R12A
  p-T696-PPP1R12A-Myosin phosphatase = complex of PPP1R12B, PPP1CB, p-T696-PPP1R12A
  p-T696-PPP1R12A: with O-phospho-L-threonine at 696
References, PMID: 23161543
Follows, from another pathway: Autophosphorylation of PAK1 (in Regulation of actin dynamics for phagocytic cup formation)

Reaction 11: PAK2 phosphorylates myosin regulatory light chain (MRLC)
Inputs: Smooth muscle/non-muscle myosin II + ATP
Outputs: ADP + p-T19-MRLC-Smooth muscle/non-muscle myosin II
Takes place in: cytosol
Enzyme or catalyst: p-S141,T402-PAK2, protein serine/threonine kinase activity (EC 2.7.11.-)
PAK2, activated by CDC42 or RAC1 RHO GTPases, phosphorylates myosin regulatory light chain (MRLC, MYL9 or MYL12B) of the non-muscle myosin II complex on threonine residue T19 (also labeled in literature as T18). This leads to the rearrangement of the actin cytoskeleton and cell retraction (Chew et al. 1998, Zeng et al. 2000).
Where:
  Smooth muscle/non-muscle myosin II = complex of 2 Smooth muscle/non-muscle myosin 2 regulatory light chains, 2 MYL6, 2 Smooth muscle/non-muscle myosin 2 heavy chains
  Smooth muscle/non-muscle myosin 2 regulatory light chains = any of MYL9, MYL12B
  Smooth muscle/non-muscle myosin 2 heavy chains = any of MYH10, MYH14, MYH9, MYH11
  p-T19-MRLC-Smooth muscle/non-muscle myosin II = complex of 2 p-T19-MRLC, 2 MYL6, 2 Smooth muscle/non-muscle myosin 2 heavy chains
  p-T19-MRLC = any of p-T19-MYL12B, p-T19-MYL9
  p-T19-MYL12B: with O-phospho-L-threonine at 19
  p-T19-MYL9: with O-phospho-L-threonine at 19
References, PMID: 10047984, 10639334

Reaction 12: MYLK (MLCK) Active Calmodulin Binding
Inputs: CALM1:4xCa2+ + MYLK(1-1914)
Outputs: MYLK:Ca2+:CALM1
Takes place in: cytosol
Inhibitors (-): p-S,T-PAK1,2 (active unit: p-S,T-PAK1,2)
Once calcium influx occurs, calmodulin is activated by the binding of calcium. The active calmodulin complex binds and activates the smooth muscle myosin light chain kinase (Hathaway and Adelstein 1979, Webb 2003).
Where:
  CALM1:4xCa2+ = complex of 4 Ca2+, CALM1
  MYLK:Ca2+:CALM1 = complex of CALM1:4xCa2+, MYLK(1-1914)
References, PMID: 14627618, 156362
Follows, from another pathway: Calcium binds calmodulin (in Inactivation, recovery and regulation of the phototransduction cascade)
Leads to: step 13
Leads on, in another pathway, to: Phosphorylation of Smooth Muscle Myosin Light Chains (in Smooth Muscle Contraction)

Reaction 13: MYLK (MLCK) phosphorylates MRLCs of the non-muscle myosin II complex
Inputs: Smooth muscle/non-muscle myosin II + 2 ATP
Outputs: p-T19,S20-MRLC-smooth muscle/non-muscle myosin II + 2 ADP
Takes place in: cytosol
Enzyme or catalyst: MYLK:Ca2+:CALM1, myosin light chain kinase activity (EC 2.7.11.18)
Inhibitors (-): Myosin phosphatase
MYLK (MLCK) is a Ca2+/calmodulin-dependent myosin light chain kinase that phosphorylates myosin regulatory light chains (MRLC) MYL9 and MYL12B at threonine T19 and serine S20 (also labeled in literature as T18 and S19) (Ikebe and Hartshorne 1985, Ikebe et al. 1986).
Where:
  p-T19,S20-MRLC-smooth muscle/non-muscle myosin II = complex of 2 MYL6, 2 Smooth muscle/non-muscle myosin 2 heavy chains, 2 Phosphorylated smooth muscle/non-muscle myosin 2 regulatory light chains
  Phosphorylated smooth muscle/non-muscle myosin 2 regulatory light chains = any of p-T19,S20-MYL12B, p-MYL9
  p-T19,S20-MYL12B: with O-phospho-L-serine at 20, O-phospho-L-threonine at 19
  p-MYL9: with O-phospho-L-serine at 20, O-phospho-L-threonine at 19
References, PMID: 3839510, 3079756
Leads to: step 14

Reaction 14: Myosin phosphatase dephosphorylates myosin regulatory light chain
Inputs: p-T19,S20-MRLC-smooth muscle/non-muscle myosin II + H2O
Outputs: Smooth muscle/non-muscle myosin II + Pi
Takes place in: cytosol
Enzyme or catalyst: Myosin phosphatase, myosin-light-chain-phosphatase activity (EC 3.1.3.53)
Inhibitors (-): p-S144,T423-PAK1 (active unit: p-S144,T423-PAK1)
In non-muscle cells, phosphorylation of myosin II regulates actomyosin contractility. The level of myosin phosphorylation depends mainly on the balance of two enzymes, the Ca2+-dependent MLC kinase (MLCK), and myosin phosphatase (MLCP). Phosphorylation of the regulatory light chain of myosin II (MRLC) induces its interaction with actin, activating myosin ATPase and resulting in enhanced cell contractility. Myosin phosphatase decreases MRLC phosphorylation, which inhibits binding to filamentous actin and stress fibre formation (Kimura et al. 1996, Nakai et al. 1997, Katoh et al. 2001, Iwasaki et al. 2001).
References, PMID: 11331307, 6304072, 9354661, 12778124, 8662509, 11942626
Follows, from another pathway: Myosin regulatory light chain phosphorylation by ROCK (in Sema4D induced cell migration and growth-cone collapse); Activated CIT phosphorylates MRLCs (in RHO GTPases activate CIT)

Reaction 15: NF2 binds PAK1
Inputs: PAK1 dimer [cytosol] + NF2 [plasma membrane]
Outputs: PAK1:NF2 [plasma membrane]
NF2 (Merlin) is a product of the tumor suppressor gene neurofibromatosis type 2 (NF2). NF2 binds to the PBD of PAK1 and prevents its activation (Kissil et al. 2003). In primary schwannoma tumor samples derived from patients with germline mutations in the NF2 gene, PAK1 activity is highly elevated (Yi et al. 2008) and essential for the malignant growth of NF2-deficient cells (Hirokawa et al. 2004). In complex with ERBIN (ERBB2IP), NF2 may also be involved in the inhibition of PAK2 activation (Wilkes et al. 2009).
The localization and function of NF2 may be modulated by PAK2-mediated phosphorylation and subsequent sumoylation (Rong et al. 2004, Qi et al. 2014).
Where:
  PAK1:NF2 = complex of PAK1 dimer, NF2
References, PMID: 24166499, 15000491, 15378014, 19289088, 14580336, 18829550

Genes (21): CALM1, CDC42, CTTN, FLNA, LIMK1, MYH10, MYH11, MYH14, MYH9, MYL12B, MYL6, MYL9, MYLK, NF2, PAK1, PAK2, PAK3, PPP1CB, PPP1R12A, PPP1R12B, RAC1